Ortholog: receptor-type tyrosine-protein phosphatase N
KEGG ortholog K07817
Symbol: PTPRN
EC: 3.1.3.48

Pathways:
* Type I diabetes mellitus (map04940)

Functional classification:
* KEGG Orthology (KO) > Brite Hierarchies > Protein families: metabolism > Protein phosphatases and associated proteins
* Enzymes > 3. Hydrolases > 3.1  Acting on ester bonds > 3.1.3  Phosphoric-monoester hydrolases > 3.1.3.48  protein-tyrosine-phosphatase
* Protein phosphatases and associated proteins > Protein tyrosine phosphatases (PTPs) > Class I PTPs (Classical) > Receptor PTPs

Genes in model organisms:
* Homo sapiens (human): PTPRN, PTPRN2
* Mus musculus (house mouse): Ptprn, Ptprn2
* Drosophila melanogaster (fruit fly): IA-2
* Rattus norvegicus (rat): Ptprn, Ptprn2
* Danio rerio (zebrafish): ptprna, ptprn2, ptprnb

Cross-references:
* GO: 0005001

References:
* Kawasaki E et al. Molecular cloning and characterization of the human transmembrane protein tyrosine phosphatase homologue, phogrin, an autoantigen of type 1 diabetes. Biochem Biophys Res Commun 227:440-7 (1996) PMID:8878534
* Ort T et al. Dephosphorylation of beta2-syntrophin and Ca2+/mu-calpain-mediated cleavage of ICA512 upon stimulation of insulin secretion. EMBO J 20:4013-23 (2001) doi:10.1093/emboj/20.15.4013
